One Step Forward with Dry Surface Biofilm (DSB) of Staphylococcus aureus: TMT-Based Quantitative Proteomic Analysis Reveals Proteomic Shifts between DSB and Hydrated Biofilm
One Step Forward with Dry Surface Biofilm (DSB) of Staphylococcus aureus: TMT-Based Quantitative Proteomic Analysis Reveals Proteomic Shifts between DSB and Hydrated Biofilm. Md. Arifur Rahman, et al. Int J Mol Sci. 2022 Oct;23(20):12238. PMC9602640, F4

Selected part of type II fatty acid synthesis pathway for bacteria and the significant role of FabI in the last step of the elongation cycle in the synthesis of fatty acids.

Text mining of the figure suggests these Homo sapiens genes: ELDR, PIKFYVE, MCAT, NDUFAB1, CPAT1, HSD17B8
